benzo(k)fluoranthene
Caenorhabditis elegans, Comparative Toxicogenomics Database, MeSH C022921

Interactions in context:
- [benz(a)anthracene co-treated with benzo(b)fluoranthene co-treated with benzo(k)fluoranthene co-treated with Benzo(a)pyrene co-treated with indeno(1,2,3-cd)pyrene co-treated with 1,12-benzoperylene co-treated with 1,2,5,6-dibenzanthracene] results in decreased expression of AMA-1 mRNA (PMID 21381052)
- [benz(a)anthracene co-treated with benzo(b)fluoranthene co-treated with benzo(k)fluoranthene co-treated with Benzo(a)pyrene co-treated with indeno(1,2,3-cd)pyrene co-treated with 1,12-benzoperylene co-treated with 1,2,5,6-dibenzanthracene] results in decreased expression of HSP-90 mRNA (PMID 21381052)
- [benz(a)anthracene co-treated with benzo(b)fluoranthene co-treated with benzo(k)fluoranthene co-treated with Benzo(a)pyrene co-treated with indeno(1,2,3-cd)pyrene co-treated with 1,12-benzoperylene co-treated with 1,2,5,6-dibenzanthracene] results in decreased expression of VIT-5 mRNA (PMID 21381052)
